PTK6: innate immunity interactions
Curated in InnateDB. Organism: Homo sapiens.

AKT1 interacts with PTK6 (physical association). anti tag coimmunoprecipitation, fibroblast, kidney, PMID 15539407
PTK6 interacts with ADAM15 (physical association). pull down, epithelial cell, breast adenocarcinoma cell line, PMID 18296648; affinity chromatography technology, PMID 18296648
STAT5B physically interacts with PTK6 (physical interaction). in-gel kinase assay, PMID 17997837